EC 3.4.24.87: ADAMTS13 endopeptidase (BRENDA) (part 5 of 10)
Reaction: The enzyme cleaves the von Willebrand factor at bond Tyr842-/-Met843 within the A2 domain
Function in Homo sapiens: physiological function (ADAMTS13 mutations and polymorphisms are involved in congenital thrombotic thrombocytopenic purpura) [Lotta 2010]; physiological function (ADAMTS13 is a metalloprotease that limits admission and persistence of unusually large VWF multimers in the circulation, where they form abnormally large thrombi in the microvasculature. Thrombotic thrombocytopenic purpura is caused by congenital ADAMTS13 deficiency, and ADAMTS13 deficiency is an important cause of thrombocytopenia during pregnancy. Thrombotic thrombocytopenic purpura is a rare but life-threatening disease characterized by microangiopathic hemolytic anemia and consumptive thrombocytopenia leading to disseminated microvascular thrombosis) [Kato 2009]; Influenza A infection triggers thrombotic thrombocytopenic purpura by producing the anti-ADAMTS13 IgG inhibitor, overview [Kosugi 2010]; physiological function (ADAMTS13 is a plasma metalloprotease that cleaves ultra-large von Willebrand factor multimers to generate less thrombogenic fragments) [Vomund 2009]; physiological function (ADAMTS13 activity inhibition causes thrombotic thrombocytopenic purpura, TTP. Microthrombi are prominent in the heart, kidneys, pancreas, and adrenal glands) [Dwyre 2009]; physiological function (ADAMTS13 deficiency is responsible for idiopathic, i.e. primary or sporadic, thrombotic thrombocytopenia purpura, TTP, characterized by thrombocytopenia, a microangiopathic hemolytic anemia, but not for thrombotic thrombocytopenia purpura/hemolytic uremic syndrome, TTP/HUS, or disseminated intravascular coagulation, depending on the degree of the coagulopathy, caused by quinine, overview) [Park 2009a]; physiological function (ADAMTS13 deficiency, along with an inhibitory antibody found in most patients, is involved in thrombotic thrombocytopenic purpura. Patients with human immunodeficiency virus infection can have a thrombotic thrombocytopenic purpura-like illness, phenotypes, detailed overview) [Park 2009b]; physiological function (ADAMTS 13 is required for the cleavage of ultra large von Willebrand multimers into smaller fragments, as they are released from endothelial cells. A deficiency of ADAMTS 13 or inhibition of its action by antibodies, identified in many cases of acquired thrombotic thrombocytopenic purpura, TTP, results in adhesion and aggregation of platelets to ultra large von Willebrand multimers, small vessel thrombosis, primarily capillaries and arterioles and associated microvascular symptoms. Relationship of ADAMTS 13 activity and IgG antibody to ADAMTS 13 and cardiac presentation, phenotypes, overview. The higher troponin T levels in patients with elevated IgG antibody levels to ADAMTS 13, is associated with an increased acute mortality and morbidity) [Hughes 2009]
Function in Homo sapiens: ADAMTS13 deficiency causes thrombotic thrombocytopenic purpura. Correction of ADAMTS13 deficiency by in mice in utero gene transfer of lentiviral vector encoding human ADAMTS13 genes [Niiya 2009]; physiological function (ADAMTS13 regulates physiological von Willebrand factor size) [Meng 2009]; physiological function (ADAMTS13 might regulate, after release by tubuli, the homeostasis in the local microenvironment in renal tubular epithelial cells) [Manea 2010]; physiological function (ADAMTS13 is a protease that cleaves the von Willebrand factor, VWF, within intact blood vessels under shear stress. ADAMTS13 is implicated in thrombotic thrombocytopenic purpura pathogenesis, overview) [Sauna 2009]; physiological function (ADAMTS13 regulates normal plasma van Willebrand factor multimer composition and thereby activity, through cleavage at the Tyr1605-Met1606 bond within the van Willebrand factor A2 domain) [Larkin 2009]; physiological function (ADAMTS13 specifically cleaves plasma von Willebrand factor and thereby controls von Willebrand factor-mediated platelet thrombus formation. Severe deficiencies in ADAMTS13 can cause life-threatening thrombotic thrombocytopenic purpura) [Akiyama 2009b]; ADAMTS13 deficiency, due to existence of auto-antibodies against ADAMTS13, is involved in the severe disease thrombotic thrombocytopenic purpurea, TTP, characterized by thrombocytopenia, microangiopathic hemolytic anemia, and neurological and renal involvement, phenotypes, overview. Inhibition of ADAMTS13 by auto-antibodies is reversed by rituximab, overview [Bresin 2009]; physiological function (clinical relevance of ADAMTS13 activity is demonstrated by its reduction in thrombocytopenic purpura, metastasizing malignancies, liver disease, and the post-surgical state. Changes in plasma von Willebrand factor and ADAMTS13 levels are associated with left atrial remodeling in atrial fibrillation, phenotypes, overview) [Uemura 2009]; decreased ADAMTS13 levels in patients after living donor liver transplantation, overview [Kobayashi 2009]; physiological function (an unusually large multimer of Von Willebrand factor and ADAMTS13 may play an important role in the onset of thrombotic microangiopathy during liver transplantation. A significant reduction of ADAMTS13 and an increase of von Willebrand factor are observed in the patients with thrombotic microangiopathy-like syndrome, overview) [Kobayashi 2009]; ADAMTS-13 activity gradually decreases based on the disseminated intravascular coagulation score and D-dimer levels and is correlated with the antithrombin level, representing the consumption of ADAMTS-13 during the ongoing coagulation process. No correlation between ADAMTS-13 activity and neutrophil CD64 expression [Hyun 2009]
Function in Homo sapiens: association between ADAMTS13 genotypes and cardiovascular events [Schettert 2010]; association between reduced plasma ADAMTS13 antigen levels and diabetic nephropathy, with a significant positive and negative correlation between ADAMTS13 antigen and the estimated glomerular filtration rate, and von Willebrand factor/ADAMTS13 ratio, respectively, imunohistochemic analysis, overview [Taniguchi 2010]; physiological function (ADAMTS-13 deficiency is the cause for thrombotic thrombocytopenic purpura, CD36 is involved, phenotype and clinical treatmemnts, detailed overview) [George 2009]; binding of ADAMTS13 to CD36 on cell surfaces might be involved in ADAMTS13 regulation and regulation of von Willebrand cleavage [Davis 2009]; physiological function (ADAMTS13 plays a significant role in vascular biology and thrombotic thrombocytopenic purpura) [Davis 2009]; antibody formation against ADAMTS13, as ADAMTS13 inhibitor, in the course of a severe acute Dengue virus infection results in thrombotic microangiopathy. Anti-ADAMTS13 inhibitor disappears after remission of thrombotic microangiopathy and dengue resolution. No recurrence of thrombotic microangiopathy symptoms after 2-year follow-up. Thrombotic microangiopathy is a severe occlusive microvascular thrombotic syndrome characterized by profound thrombocytopenia, microangiopathic hemolytic anemia, and symptoms of organ ischemia. Thrombotic microangiopathy includes primarily two syndromes, thrombotic thrombocytopenic purpura and hemolytic uremic syndrome [Rossi 2010]; physiological function (ADAMTS13 deficiency plays a central role in the pathogenesis of hereditary or acquired idiopathic thrombotic thrombocytopenic purpura) [Rossi 2010]; physiological function (ADAMTS13 modulates von Willebrand factor platelet-tethering function by proteolysis) [de Groot 2010]; malfunction (ADAMTS13 deficiency is associated with thrombotic thrombocytopenia purpura with microangiopathic hemolytic anemia and thrombocytopenia) [Crawley 2011]; malfunction (lack of blood plasma ADAMTS13 activity results in thrombotic thrombocytopenic purpura) [Hiura 2010]; physiological function (ADAMTS-13 cleaves von Willebrand factor into smaller fragments via cleavage in the VWF A2-domain, making VWF less reactive towards platelets. ADAMTS-13 is the regulator of von Willebrand factor activity) [Lenting 2010]; malfunction (a severe functional deficiency of ADAMTS13 (activity lower than 10%) is associated with thrombotic thrombocytopenic purpura) [Veyradier 2011]
Function in Homo sapiens: physiological function (multimeric von Willebrand factor is the mediator of both platelet adhesion to the sub-endothelium and platelet aggregation within the microvessels at high shear rates of blood flow. ADAMTS13 regulates von Willebrand factor adhesive capacity by reducing the size of von Willebrand factor multimers) [Veyradier 2011]; physiological function (carboxyl-terminal fragments of ADAMTS13 directly inhibit platelet adhesion/aggregation on a collagen surface under arterial shear. The carboxyl-terminal fragment of ADAMTS13 is capable of inhibiting the formation and elongation of platelet-decorated ultra-large von Willebrand factor strings and the adhesion of platelets/leukocytes on endothelium in mesenteric venules after oxidative injury. The inhibitory activity on platelet aggregation and ultra-large von Willebrand factor string formation are dependent on the presence of their surface free thiols) [Bao 2014]; physiological function (in Adamts13-/- mice, the transfection with homozygous mutant D187H leads to reduced ADAMTS13 secretion and activity and contributes to thrombotic thrombocytopenic purpura when these mice are triggered with recombinant human von Willebrand factor) [De Cock 2015]; physiological function (wild-type ADAMTS13 shows 2.5fold reduced activity compared with ADAMTS13 lacking its C-terminal tail or its CUB1-2 domains. Wild-type ADAMTS13 activity is enhanced about 2.5fold by preincubation with either an anti-CUB monoclonal antibody or von Willebrand factor D4CK, the natural binding partner for the CUB domains. The isolated CUB1-2 domains bind ADAMTS13 C-terminal tails, and also inhibit activity by up to 2.5fold) [South 2014]; physiological function (the distal T8-CUB2 domains markedly inhibit substrate cleavage, and binding of von Willebrand factor or monoclonal antibodies to distal ADAMTS13 domains relieves this autoinhibition. Distal T-CUB domains interact with proximal MDTCS domains. ADAMTS13 is regulated by substrate-induced allosteric activation, which may optimize von Willebrand factor cleavage under fluid shear stress in vivo) [Muia 2014]; malfunction (functional deficiency of the enzyme causally assists in the pathology of thrombotic thrombocytopenic purpura) [Ling 2018]; physiological function (removal of the C-terminal domain of the enzyme by activated coagulation factor XI or alpha-thrombin blocks the ability of the enzyme to cleave von Willebrand factor on the endothelial cell surface, resulting in persistence of von Willebrand factor strands and causing an increase in platelet adhesion under flow conditions) [Garland 2017]
Function in Homo sapiens: malfunction (reduced enzyme activity is associated with arterial thrombosis) [Kumar 2017]; malfunction (Upshaw-Schulman syndrome is caused by severe enzyme deficiency) [Hassenpflug 2018]; malfunction (enzyme deficiency causes thrombotic thrombocytopenic purpura) [Connell 2016]
Expression in Homo sapiens: up-regulated (enzyme activity is significantly higher in men with acute human immunodeficiency virus infection than in uninfected controls and in both acute and chronic untreated HIV infection relative to chronic treated infection) [Graham 2019]; down-regulated (plasma enzyme activity in aneurysmal subarachnoid haemorrhage patients is significantly lower than that in healthy subjects) [Kumar 2017]
Localisation in Homo sapiens: extracellular (plasma) [Chung 2002, Plaimauer 2002, Dong 2002, Soejima 2003, Kokame 2003, Bowen 2003, Furlan 1996, Fujikawa 2001, Arai 2001, Zheng 2001, Zheng 2003, Majerus 2003, Kokame 2002]; endoplasmic reticulum (homogeneous distribution of wild-type ADAMTS13 in cis-Golgi and endoplasmic reticulum compartments. Reduction of ADAMTS13(Val88Met) in both compartments. ADAMTS13(Gly1239Val) fails to reach the cis-Golgi compartment and remains in the endoplasmic reticulum) [Peyvandi 2006]; Golgi apparatus (homogeneous distribution of wild-type ADAMTS13 in cis-Golgi and endoplasmic reticulum compartments. Reduction of ADAMTS13(Val88Met) in both compartments. ADAMTS13(Gly1239Val) fails to reach the cis-Golgi compartment and remains in the endoplasmic reticulum) [Peyvandi 2006]; extracellular [Akiyama 2009a, Pereboom 2009, de Mast 2009, Gardner 2009, Zheng 2009, de Groot 2009, Raife 2009, Zhao 2009, Feys 2009, Zheng 2010, Jin 2010, McGrath 2010, Wu 2010, Chen 2010, Claus 2010, Lancellotti 2010, Palla 2009, Lotta 2010, Kato 2009, Kosugi 2010, Vomund 2009, Dwyre 2009, Park 2009a, Varadi 2009, Hughes 2009]; extracellular [Niiya 2009, Sauna 2009, Larkin 2009, Akiyama 2009b, Bresin 2009, Uemura 2009, Hyun 2009, Taniguchi 2010, George 2009, Davis 2009]; extracellular (ADAMTS-13 is released directly from the Golgi to the cell exterior without an organelle storage site, e.g. a cytoplasmic granule) [Turner 2009]; extracellular (the enzyme is secreted) [Trionfini 2009, Manea 2010]; cell surface (ADAMTS13 binds to endothelial cells in a specific, reversible, and time-dependent manner with a Kd of 58 nM. Binding requires the COOH-terminal thrombospondin type 1 repeats of the protease. Binding is inhibited in the presence of heparin and by trypsin treatment of the cells) [Vomund 2009]; extracellular (secreted enzyme) [Meng 2009]; extracellular (secrete enzyme) [Kobayashi 2009]; intracellular [Hyun 2009]; cell surface [Davis 2009]

References:
[Chung 2002] Chung, D.W.; Fujikawa, K. Processing of von Willebrand Factor by ADAMTS-13 (2002), Biochemistry, 41, 11065-11070.
[Plaimauer 2002] Plaimauer, B.; Zimmermann, K.; Volkel, D.; Antoine, G.; Kerschbaumer, R.; Jenab, P.; Furlan, M.; Gerritsen, H.; Lammle, B.; Schwarz, H.P.; Scheiflinger, F. Cloning, expression, and functional characterization of the von Willebrand factor-cleaving protease (ADAMTS13) (2002), Blood, 100, 3626-3632.
[Dong 2002] Dong, J.F.; Moake, J.L.; Nolasco, L.; Bernardo, A.; Arceneaux, W.; Shrimpton, C.N.; Schade, A.J.; McIntire, L.V.; Fujikawa, K.; Lopez, J.A. ADAMTS-13 rapidly cleaves newly secreted ultralarge von Willebrand factor multimers on the endothelial surface under flowing conditions (2002), Blood, 100, 4033-4039.
[Soejima 2003] Soejima, K.; Matsumoto, M.; Kokame, K.; Yagi, H.; Ishizashi, H.; Maeda, H.; Nozaki, C.; Miyata, T.; Fujimura, Y.; Nakagaki, T. ADAMTS-13 cysteine-rich/spacer domains are functionally essential for von Willebrand factor cleavage (2003), Blood, 102, 3232-3237.
[Kokame 2003] Kokame, K.; Matsumoto, M.; Fujimura, Y.; Miyata, T. VWF73, a region from D1596 to R1668 of von Willebrand factor, provides a minimal substrate for ADAMTS-13 (2003), Blood, 103, 607-612.
[Bowen 2003] Bowen, D.J.; Collins, P.W. An amino acid polymorphism in von Willebrand factor correlates with increased susceptibility to proteolysis by ADAMTS13 (2003), Blood, 103, 941-947.
[Furlan 1996] Furlan, M.; Robles, R.; Lamie, B. Partial purification and characterization of a protease from human plasma cleaving von Willebrand factor to fragments produced by in vivo proteolysis (1996), Blood, 87, 4223-4234.
[Fujikawa 2001] Fujikawa, K.; Suzuki, H.; McMullen, B.; Chung, D. Purification of human von Willebrand factor-cleaving protease and its identification as a new member of the metalloproteinase family (2001), Blood, 98, 1662-1666.
[Arai 2001] Arai, S.; Allan, C.; Streiff, M.; Hutchins, G.M.; Vogelsang, G.B.; Tsai, H.M. Von Willebrand factor-cleaving protease activity and proteolysis of von Willebrand factor in bone marrow transplant-associated thrombotic microangiopathy (2001), Hematol. J., 2, 292-299.
[Zheng 2001] Zheng, X.; Chung, D.; Takayama, T.K.; Majerus, E.M.; Sadler, J.E.; Fujikawa, K. Structure of von Willebrand factor-cleaving protease (ADAMTS13), a metalloprotease involved in thrombotic thrombocytopenic purpura (2001), J. Biol. Chem., 276, 41059-41063.
[Zheng 2003] Zheng, X.; Nishio, K.; Majerus, E.M.; Sadler, J.E. Cleavage of von Willebrand factor requires the spacer domain of the metalloprotease ADAMTS13 (2003), J. Biol. Chem., 278, 30136-30141.
[Majerus 2003] Majerus, E.M.; Zheng, X.; Tuley, E.A.; Sadler, J.E. Cleavage of the ADAMTS13 propeptide is not required for protease activity (2003), J. Biol. Chem., 278, 46643-46648.
[Kokame 2002] Kokame, K.; Matsumoto, M.; Soejima, K.; Yagi, H.; Ishizashi, H.; Funato, M.; Tamai, H.; Konno, M.; Kamide, K.; Kawano, Y.; Miyata, T.; Fujimura, Y. Mutations and common polymorphisms in ADAMTS13 gene responsible for von Willebrand factor-cleaving protease activity (2002), Proc. Natl. Acad. Sci. USA, 99, 11902-11907.
[Peyvandi 2006] Peyvandi, F.; Lavoretano, S.; Palla, R.; Valsecchi, C.; Merati, G.; De Cristofaro, R.; Rossi, E.; Mannuccio Mannucci, P. Mechanisms of the interaction between two ADAMTS13 gene mutations leading to severe deficiency of enzymatic activity (2006), Hum. Mutat., 27, 330-336.
[Akiyama 2009a] Akiyama, M.; Takeda, S.; Kokame, K.; Takagi, J.; Miyata, T. Production, crystallization and preliminary crystallographic analysis of an exosite-containing fragment of human von Willebrand factor-cleaving proteinase ADAMTS13 (2009), Acta Crystallogr. Sect. F, 65, 739-742.
[Pereboom 2009] Pereboom, I.T.; Adelmeijer, J.; van Leeuwen, Y.; Hendriks, H.G.; Porte, R.J.; Lisman, T. Development of a severe von Willebrand factor/ADAMTS13 dysbalance during orthotopic liver transplantation (2009), Am. J. Transplant., 9, 1189-1196.
[de Mast 2009] de Mast, Q.; Groot, E.; Asih, P.B.; Syafruddin, D.; Oosting, M.; Sebastian, S.; Ferwerda, B.; Netea, M.G.; de Groot, P.G.; van der Ven, A.J.; Fijnheer, R. ADAMTS13 deficiency with elevated levels of ultra-large and active von Willebrand factor in P. falciparum and P. vivax malaria (2009), Am. J. Trop. Med. Hyg., 80, 492-498.
[Gardner 2009] Gardner, M.; Chion, C.; Groot, R.; Shah, A.; Crawley, J.; Lane, D. A functional calcium-binding site in the metalloprotease domain of ADAMTS13 (2009), Blood, 113, 1149-1157.
[Zheng 2009] Zheng, X. A team player: The disintegrin domain of ADAMTS13 (2009), Blood, 113, 5373-5374.
[de Groot 2009] de Groot, R.; Bardhan, A.; Ramroop, N.; Lane, D.A.; Crawley, J.T. Essential role of the disintegrin-like domain in ADAMTS13 function (2009), Blood, 113, 5609-5616.
[Raife 2009] Raife, T.J.; Cao, W.; Atkinson, B.S.; Bedell, B.; Montgomery, R.R.; Lentz, S.R.; Johnson, G.F.; Zheng, X.L. Leukocyte proteases cleave von Willebrand factor at or near the ADAMTS13 cleavage site (2009), Blood, 114, 1666-1674.
[Zhao 2009] Zhao, B.Q.; Chauhan, A.K.; Canault, M.; Patten, I.S.; Yang, J.J.; Dockal, M.; Scheiflinger, F.; Wagner, D.D. von Willebrand factor-cleaving protease ADAMTS13 reduces ischemic brain injury in experimental stroke (2009), Blood, 114, 3329-3334.
[Feys 2009] Feys, H.B.; Pareyn, I.; Vancraenenbroeck, R.; De Maeyer, M.; Deckmyn, H.; Van Geet, C.; Vanhoorelbeke, K. Mutation of the H-bond acceptor S119 in the ADAMTS13 metalloprotease domain reduces secretion and substrate turnover in a patient with congenital thrombotic thrombocytopenic purpura (2009), Blood, 114, 4749-4752.
[Turner 2009] Turner, N.A.; Nolasco, L.; Ruggeri, Z.M.; Moake, J.L. Endothelial cell ADAMTS-13 and VWF: production, release, and VWF string cleavage (2009), Blood, 114, 5102-5111.
[Zheng 2010] Zheng, X. ADAMTS13 testing: Why bother? (2010), Blood, 115, 1475-1476.
[Jin 2010] Jin, S.Y.; Skipwith, C.G.; Zheng, X.L. Amino acid residues Arg(659), Arg(660), and Tyr(661) in the spacer domain of ADAMTS13 are critical for cleavage of von Willebrand factor (2010), Blood, 115, 2300-2310.
[McGrath 2010] McGrath, R.T.; McKinnon, T.A.; Byrne, B.; OKennedy, R.; Terraube, V.; McRae, E.; Preston, R.J.; Laffan, M.A.; ODonnell, J.S. Expression of terminal alpha2-6-linked sialic acid on von Willebrand factor specifically enhances proteolysis by ADAMTS13 (2010), Blood, 115, 2666-2673.
[Wu 2010] Wu, T.; Lin, J.; Cruz, M.A.; Dong, J.F.; Zhu, C. Force-induced cleavage of single VWFA1A2A3 tridomains by ADAMTS-13 (2010), Blood, 115, 370-378.
[Chen 2010] Chen, J.; Fu, X.; Wang, Y.; Ling, M.; McMullen, B.; Kulman, J.; Chung, D.W.; Lopez, J.A. Oxidative modification of von Willebrand factor by neutrophil oxidants inhibits its cleavage by ADAMTS13 (2010), Blood, 115, 706-712.
[Claus 2010] Claus, R.A.; Bockmeyer, C.L.; Sossdorf, M.; Loesche, W. The balance between von-Willebrand factor and its cleaving protease ADAMTS13: biomarker in systemic inflammation and development of organ failure? (2010), Curr. Mol. Med., 10, 236-248.
[Lancellotti 2010] Lancellotti, S.; De Filippis, V.; Pozzi, N.; Peyvandi, F.; Palla, R.; Rocca, B.; Rutella, S.; Pitocco, D.; Mannucci, P.M.; De Cristofaro, R. Formation of methionine sulfoxide by peroxynitrite at position 1606 of von Willebrand factor inhibits its cleavage by ADAMTS-13: a new prothrombotic mechanism in diseases associated with oxidative stress (2010), Free Radic. Biol. Med., 48, 446-456.
[Trionfini 2009] Trionfini, P.; Tomasoni, S.; Galbusera, M.; Motto, D.; Longaretti, L.; Corna, D.; Remuzzi, G.; Benigni, A. Adenoviral-mediated gene transfer restores plasma ADAMTS13 antigen and activity in ADAMTS13 knockout mice (2009), Gene Ther., 16, 1373-1379.
[Palla 2009] Palla, R.; Lavoretano, S.; Lombardi, R.; Garagiola, I.; Karimi, M.; Afrasiabi, A.; Ramzi, M.; De Cristofaro, R.; Peyvandi, F. The first deletion mutation in the TSP1-6 repeat domain of ADAMTS13 in a family with inherited thrombotic thrombocytopenic purpura (2009), Haematologica, 94, 289-293.
[Lotta 2010] Lotta, L.A.; Garagiola, I.; Palla, R.; Cairo, A.; Peyvandi, F. ADAMTS13 mutations and polymorphisms in congenital thrombotic thrombocytopenic purpura (2010), Hum. Mutat., 31, 11-19.
[Kato 2009] Kato, R.; Shinohara, A.; Sato, J. ADAMTS13 deficiency, an important cause of thrombocytopenia during pregnancy (2009), Int. J. Obstet. Anesth., 18, 73-77.
[Kosugi 2010] Kosugi, N.; Tsurutani, Y.; Isonishi, A.; Hori, Y.; Matsumoto, M.; Fujimura, Y. Influenza A infection triggers thrombotic thrombocytopenic purpura by producing the anti-ADAMTS13 IgG inhibitor (2010), Intern. Med., 49, 689-693.
[Vomund 2009] Vomund, A.N.; Majerus, E.M. ADAMTS13 bound to endothelial cells exhibits enhanced cleavage of von Willebrand factor (2009), J. Biol. Chem., 284, 30925-30932.
[Dwyre 2009] Dwyre, D.M.; Dursteler, B.; Nashelsky, M.; Friedman, K.D.; Raife, T.J. Value of ADAMTS13 activity and inhibitor in the postmortem diagnosis of thrombotic thrombocytopenic purpura (2009), J. Clin. Apher., 24, 106-110.
[Park 2009a] Park, Y.A.; Hay, S.N.; King, K.E.; Matevosyan, K.; Poisson, J.; Powers, A.; Sarode, R.; Shaz, B.; Brecher, M.E. Is it quinine TTP/HUS or quinine TMA? ADAMTS13 levels and implications for therapy (2009), J. Clin. Apher., 24, 115-119.
[Park 2009b] Park, Y.A.; Hay, S.N.; Brecher, M.E. ADAMTS13 activity levels in patients with human immunodeficiency virus-associated thrombotic microangiopathy and profound CD4 deficiency (2009), J. Clin. Apher., 24, 32-36.
[Varadi 2009] Varadi, K.; Rottensteiner, H.; Vejda, S.; Weber, A.; Muchitsch, E.M.; Turecek, P.L.; Ehrlich, H.J.; Scheiflinger, F.; Schwarz, H.P. Species-dependent variability of ADAMTS13-mediated proteolysis of human recombinant von Willebrand factor (2009), J. Thromb. Haemost., 7, 1134-1142.
[Hughes 2009] Hughes, C.; McEwan, J.R.; Longair, I.; Hughes, S.; Cohen, H.; Machin, S.; Scully, M. Cardiac involvement in acute thrombotic thrombocytopenic purpura: association with troponin T and IgG antibodies to ADAMTS 13 (2009), J. Thromb. Haemost., 7, 529-536.
[Niiya 2009] Niiya, M.; Endo, M.; Shang, D.; Zoltick, P.; Muvarak, N.; Cao, W.; Jin, S.; Skipwith, C.; Motto, D.; Flake, A.; Zheng, X. Correction of ADAMTS13 deficiency by in utero gene transfer of lentiviral vector encoding ADAMTS13 genes (2009), Mol. Ther., 17, 34-41.
[Meng 2009] Meng, H.; Zhang, X.; Blaivas, M.; Wang, M.M. Localization of blood proteins thrombospondin1 and ADAMTS13 to cerebral corpora amylacea (2009), Neuropathology, 29, 664-671.
[Manea 2010] Manea, M.; Tati, R.; Karlsson, J.; Békássy, Z.; Karpman, D. Biologically active ADAMTS13 is expressed in renal tubular epithelial cells (2010), Pediatr. Nephrol., 25, 87-96.
[Sauna 2009] Sauna, Z.E.; Okunji, C.; Hunt, R.C.; Gupta, T.; Allen, C.E.; Plum, E.; Blaisdell, A.; Grigoryan, V.; Geetha, S.; Fathke, R.; Soejima, K.; Kimchi-Sarfaty, C. Characterization of conformation-sensitive antibodies to ADAMTS13, the von Willebrand cleavage protease (2009), PLoS ONE, 4, e6506.
[Larkin 2009] Larkin, D.; de Laat, B.; Jenkins, P.V.; Bunn, J.; Craig, A.G.; Terraube, V.; Preston, R.J.; Donkor, C.; Grau, G.E.; van Mourik, J.A.; ODonnell, J.S. Severe Plasmodium falciparum malaria is associated with circulating ultra-large von Willebrand multimers and ADAMTS13 inhibition (2009), PLoS Pathog., 5, e1000349.
[Akiyama 2009b] Akiyama, M.; Takeda, S.; Kokame, K.; Takagi, J.; Miyata, T. Crystal structures of the noncatalytic domains of ADAMTS13 reveal multiple discontinuous exosites for von Willebrand factor (2009), Proc. Natl. Acad. Sci. USA, 106, 19274-19279.
[Bresin 2009] Bresin, E.; Gastoldi, S.; Daina, E.; Belotti, D.; Pogliani, E.; Perseghin, P.; Scalzulli, P.R.; Paolini, R.; Marceno, R.; Remuzzi, G.; Galbusera, M. Rituximab as pre-emptive treatment in patients with thrombotic thrombocytopenic purpura and evidence of anti-ADAMTS13 autoantibodies (2009), Thromb. Haemost., 101, 233-238.
[Uemura 2009] Uemura, T.; Kaikita, K.; Yamabe, H.; Soejima, K.; Matsukawa, M.; Fuchigami, S.; Tanaka, Y.; Morihisa, K.; Enomoto, K.; Sumida, H.; Sugiyama, S.; Ogawa, H. Changes in plasma von Willebrand factor and ADAMTS13 levels associated with left atrial remodeling in atrial fibrillation (2009), Thromb. Res., 124, 28-32.
[Kobayashi 2009] Kobayashi, T.; Wada, H.; Usui, M.; Sakurai, H.; Matsumoto, T.; Nobori, T.; Katayama, N.; Uemoto, S.; Ishizashi, H.; Matsumoto, M.; Fujimura, Y.; Isaji, S. Decreased ADAMTS13 levels in patients after living donor liver transplantation (2009), Thromb. Res., 124, 541-545.
[Hyun 2009] Hyun, J.; Kim, H.K.; Kim, J.E.; Lim, M.G.; Jung, J.S.; Park, S.; Cho, H.I. Correlation between plasma activity of ADAMTS-13 and coagulopathy, and prognosis in disseminated intravascular coagulation (2009), Thromb. Res., 124, 75-79.
[Schettert 2010] Schettert, I.T.; Pereira, A.C.; Lopes, N.H.; Hueb, W.A.; Krieger, J.E. Association between ADAMTS13 polymorphisms and risk of cardiovascular events in chronic coronary disease (2010), Thromb. Res., 125, 61-66.
[Taniguchi 2010] Taniguchi, S.; Hashiguchi, T.; Ono, T.; Takenouchi, K.; Nakayama, K.; Kawano, T.; Kato, K.; Matsushita, R.; Nagatomo, M.; Nakamura, S.; Nakashima, T.; Maruyama, I. Association between reduced ADAMTS13 and diabetic nephropathy (2010), Thromb. Res., 125, e310-e316.
[George 2009] George, J. ADAMTS13: What it does, how it works, and why its important (2009), Transfusion, 49, 196-198.
[Davis 2009] Davis, A.K.; Makar, R.S.; Stowell, C.P.; Kuter, D.J.; Dzik, W.H. ADAMTS13 binds to CD36: a potential mechanism for platelet and endothelial localization of ADAMTS13 (2009), Transfusion, 49, 206-213.
[Rossi 2010] Rossi, F.C.; Angerami, R.N.; de Paula, E.V.; Orsi, F.L.; Shang, D.; del Guercio, V.M.; Resende, M.R.; Annichino-Bizzacchi, J.M.; da Silva, L.J.; Zheng, X.L.; Castro, V. A novel association of acquired ADAMTS13 inhibitor and acute dengue virus infection (2010), Transfusion, 50, 208-212.
[de Groot 2010] de Groot, R.; Lane, D.A.; Crawley, J.T. The ADAMTS13 metalloprotease domain: roles of subsites in enzyme activity and specificity (2010), Blood, 116, 3064-3072.
[Crawley 2011] Crawley, J.T.; de Groot, R.; Xiang, Y.; Luken, B.M.; Lane, D.A. Unraveling the scissile bond: how ADAMTS13 recognizes and cleaves von Willebrand factor (2011), Blood, 118, 3212-3221.
[Hiura 2010] Hiura, H.; Matsui, T.; Matsumoto, M.; Hori, Y.; Isonishi, A.; Kato, S.; Iwamoto, T.; Mori, T.; Fujimura, Y. Proteolytic fragmentation and sugar chains of plasma ADAMTS13 purified by a conformation-dependent monoclonal antibody (2010), J. Biochem., 148, 403-411.
[Lenting 2010] Lenting, P.; Rastegarlari, G. ADAMTS-13: Double trouble for von Willebrand factor (2010), J. Thromb. Haemost., 8, 2775-2777.
[Veyradier 2011] Veyradier, A.; Coppo, P. ADAMTS13, von Willebrand factor specific cleaving protease (2011), Med. Sci. (Paris), 27, 1097-1105.
[Bao 2014] Bao, J.; Xiao, J.; Mao, Y.; Zheng, X.L. Carboxyl terminus of ADAMTS13 directly inhibits platelet aggregation and ultra large von Willebrand factor string formation under flow in a free-thiol-dependent manner (2014), Arterioscler. Thromb. Vasc. Biol., 34, 397-407.
[De Cock 2015] De Cock, E.; Hermans, C.; De Raeymaecker, J.; De Ceunynck, K.; De Maeyer, B.; Vandeputte, N.; Vandenbulcke, A.; Deckmyn, H.; Rottensteiner, H.; De Maeyer, M.; De Meyer, S.F.; Vanhoorelbeke, K. The novel ADAMTS13-p.D187H mutation impairs ADAMTS13 activity and secretion and contributes to thrombotic thrombocytopenic purpura in mice (2015), J. Thromb. Haemost., 13, 283-292.
[South 2014] South, K.; Luken, B.M.; Crawley, J.T.; Phillips, R.; Thomas, M.; Collins, R.F.; Deforche, L.; Vanhoorelbeke, K.; Lane, D.A. Conformational activation of ADAMTS13 (2014), Proc. Natl. Acad. Sci. USA, 111, 18578-18583.
[Muia 2014] Muia, J.; Zhu, J.; Gupta, G.; Haberichter, S.L.; Friedman, K.D.; Feys, H.B.; Deforche, L.; Vanhoorelbeke, K.; Westfield, L.A.; Roth, R.; Tolia, N.H.; Heuser, J.E.; Sadler, J.E. Allosteric activation of ADAMTS13 by von Willebrand factor (2014), Proc. Natl. Acad. Sci. USA, 111, 18584-18589.
[Ling 2018] Ling, J.; Ma, Z.; Liu, L.; Yin, J.; Su, J.; Shen, F.; Xie, L.; Hu, S. Identification of a crucial tryptophan residue in ADAMTS13 required for its secretion and enzymatic activity (2018), Clin. Exp. Pharmacol. Physiol., 45, 1181-1186 .
[Garland 2017] Garland, K.S.; Reitsma, S.E.; Shirai, T.; Zilberman-Rudenko, J.; Tucker, E.I.; Gailani, D.; Gruber, A.; McCarty, O.J.T.; Puy, C. Removal of the C-terminal domains of ADAMTS13 by activated coagulation factor XI induces platelet adhesion on endothelial cells under flow conditions (2017), Front. Med., 4, 232 .
[Graham 2019] Graham, S.M.; Chen, J.; Le, J.; Ling, M.; Chung, D.W.; Liles, W.C.; Lopez, J.A. Von Willebrand factor adhesive activity and ADAMTS13 protease activity in HIV-1-infected men (2019), Int. J. Med. Sci., 16, 276-284 .
[Kumar 2017] Kumar, M.; Cao, W.; McDaniel, J.K.; Pham, H.P.; Raju, D.; Nawalinski, K.; Frangos, S.; Kung, D.; Zager, E.; Kasner, S.E.; Levine, J.M.; Zheng, X.L. Plasma ADAMTS13 activity and von Willebrand factor antigen and activity in patients with subarachnoid haemorrhage (2017), Thromb. Haemost., 117, 691-699 .
[Hassenpflug 2018] Hassenpflug, W.A.; Obser, T.; Bode, J.; Oyen, F.; Budde, U.; Schneppenheim, S.; Schneppenheim, R.; Brehm, M.A. Genetic and Functional Characterization of ADAMTS13 variants in a patient cohort with Upshaw-Schulman syndrome investigated in Germany (2018), Thromb. Haemost., 118, 709-722 .
[Connell 2016] Connell, N.T.; Cheves, T.; Sweeney, J.D. Effect of ADAMTS13 activity turnaround time on plasma utilization for suspected thrombotic thrombocytopenic purpura (2016), Transfusion, 56, 354-359 .